EC 2.7.11.17: Ca2+/calmodulin-dependent protein kinase (BRENDA) (part 6 of 17)

Metals and ions:
- little or no effect by Ni2+, Ba2+, Zn2+, Cu2+, and Cd2+; Candida albicans [Dhillon 2003]
- Ca2+; Physarum polycephalum, Rattus norvegicus, Homo sapiens, Mammalia, Mus musculus [Nakamura 2005, Toscano 2005, Pan 2005, Oh 2004, Li 2005, Takeda 2007, Tsui 2006, Deguchi 2008, Monteiro 2008, Luo 2008, Chen 2009, Matsumoto 2008b]
- Ca2+ (4.42 mM stimulates activity); Homo sapiens [Matsumoto 2008a]
- Ca2+ (Ca2+/calmodulin-dependent); Homo sapiens, Mus musculus, Metarhizium anisopliae, Rattus norvegicus, Saccharomyces cerevisiae, Drosophila melanogaster, Aspergillus nidulans, Schizosaccharomyces pombe [Boeckmann 2003, Tokumitsu 1995, Bennett 1987, Jones 1991, Sikela 1989, Hanley 1987, Lin 1987, Thiel 1988, Tobimatsu 1988, Zhou 1994, Bayer 1996, Hanley 1989, Means 1991, Ohmstede 1989, Ohmstede 1991, Ono 1989, Sun 1995, Schworer 1993, Ohya 1991, Karls 1992, Cho 1991, Griffith 1993, Ohsako 1993, Kornstein 1992, Rochlitz 2000]
- Ca2+ (Ca2+/calmodulin-dependent); further papers [Tombes 1997, Wang 2000, Hoch 1999, Haribabu 1995, Bland 1994, Kitani 1994, Mosialos 1994, Dimitratos 1997, Martin 1996, Cho 1994, Goldberg 1996, Picciotto 1993, Rasmussen 2000]
- Ca2+ (a ubiquitous Ca2+-sensing protein called calmodulin (CaM), which contains four EF-hand Ca2+-binding motifs, undergoes conformational change upon Ca2+-binding, and the resulting Ca2+/CaM complex regulates a number of effector proteins including Ca2+/CaM-dependent protein kinases (Ca2+/CaMKs)); Neurospora crassa [Kumar 2014]
- Ca2+ (absolutely dependent on); Homo sapiens [Ishikawa 2003]
- Ca2+ (activates); Medicago sativa [Davletova 2001]
- Ca2+ (activity becomes partially independent of Ca2+ after autophosphorylation); Drosophila melanogaster [Cho 1991]
- Ca2+ (after autophosphorylation, the enzyme is active in the absence of Ca2+/calmodulin and even in the presence of EGTA); Gallus gallus [Ikebe 1990]
- Ca2+ (autophosphorylation of Ca2+/calmodulin-dependent protein kinase II converts the enzyme to a Ca2+-independent form, autophosphorylation site is Thr286 in the alpha subunit); Rattus norvegicus [Thiel 1988]
- Ca2+ (binding required for activity); eukaryota, Mammalia [Hunter 1995, Kemp 1994, Johnson 1996, Kemp 1991]
- Ca2+ (calcium-calmodulin dependent signalling via Ca2+ leads to activation of CAMKIV autoinhibition); Homo sapiens [Naz 2016a]
- Ca2+ (calcium-dependent enzyme); Brassica napus [Wang 2018]
- Ca2+ (calcium/calmodulin-dependent enzyme); Homo sapiens [Jameel 2017, Gocher 2017]
- Ca2+ (dependent on); Drosophila melanogaster, Rattus norvegicus, Homo sapiens, Xenopus laevis, Mus musculus, Sus scrofa, Oryctolagus cuniculus, Gallus gallus, Cavia porcellus, Coprinopsis cinerea, Laodelphax striatellus, Sogatella furcifera, Nilaparvata lugens [Yamauchi 2005, Rodriguez-Mora 2005a, Saneyoshi 2003, Rodriguez-Mora 2005b, Song 2004, Robison 2005, Tsui 2005, Yamamoto 2005, Zhen 2004, von Hertzen 2005, Xu 2004, House 2007, Perry 2007, Maier 2007, Wagner 2006, Uboha 2007, Ishiguro 2006, Takemoto-Kimura 2007, Said 2008, Chen 2008, Gangopadhyay 2008, Grueter 2008, Ishida 2008, Wang 2008a, Si 2008]
- Ca2+ (dependent on); further papers [Yousif 2008, Grant 2008, Shimizu 2008, Bossuyt 2008, Taschner 2008, Gaines 2008, Masaoka 2008, Wang 2008b, Suzuki 2008, Wang 2008c, Mizutani 2008, Lo Iacono 2008, Backs 2008, Saneyoshi 2008, Sanchez-Blazquez 2008, Vibert 2008, Skibinska-Kijek 2008, Zhang 2008, Jiang 2008, Yamashita 2018, Rong 2019, Wang 2019]
- Ca2+ (dependent on, 2 mM CaCl2 plus 0.001 mM calmodulin induce 69.2% activation of CaMKIV activity); Gallus gallus [Perez-Garcia 2008]
- Ca2+ (dependent on, Ca2+/calmodulin activate CaMKII prior to autophosphorylation which renders the enzyme independent of Ca2+/calmodulin); Mus musculus, Homo sapiens, Rattus norvegicus, Sus scrofa, Oryctolagus cuniculus [Zhang 2004]
- Ca2+ (dependent on, Ca2+/calmodulin-dependent, reversible enzyme clustering by self-association of the recombinant CaMKII, which might be hindered by autophosphorylation at Thr286, mechanism, overview); Rattus norvegicus [Hudmon 2005]
- Ca2+ (dependent on, activates); Rattus norvegicus, Candida albicans [Nishimura 2003, Dhillon 2003, Fang 2005]
- Ca2+ (dependent on, activates phosphorylation of substrate by CaMKII and CaMKII autophosphorylation at Thr286); Rattus norvegicus [Robison 2007]
- Ca2+ (dependent on, activates the nonphosphorylated CaMKIV, the autoinhibitory domain harbors the binding site for Ca2+ and calmodulin); Homo sapiens [Chow 2005]
- Ca2+ (dependent on, activates, optimal at 0.05 mM); Funaria hygrometrica [D'Souza 2003]
- Ca2+ (dependent on, activates, the Ca2+/calmodulin-binding domain overlaps with the autoinhibition domain); Homo sapiens, Mus musculus [Takemoto-Kimura 2003]
- Ca2+ (dependent on, binding structure and kinetics); Arabidopsis thaliana [Christodoulou 2004]
- Ca2+ (dependent on, binds to the autoregulatory region of the enzyme disrupting autoinhibitory interactions); Rattus norvegicus [Mattiazzi 2007]
- Ca2+ (dependent on, stimulation of calcium influx by cell depolarization increases Dp71d phosphorylation); Rattus norvegicus [Calderilla-Barbosa 2006]
- Ca2+ (dependent on, transient, tightly regulated Ca2+/calmodulin-dependent activation requiring phosphorylation at Thr200 by CaMK kinase, the Ca2+/calmodulin binding-autoinhibitory domain is required for interaction with protein phosphatase PP2A, binding of Ca2+/CaM and PP2A is exclusive, overview); Mus musculus [Anderson 2004]
- Ca2+ (each kinase subunit is activated separately by direct binding of Ca2+/CaM, which can also induce intra-holoenzyme inter-subunit Thr286 autophosphorylation); Rattus norvegicus [Coultrap 2014]
- Ca2+ (generation of Ca2+-independent autonomous activity by Thr286 autophosphorylation. Autonomy greater than 1525% is the exception, not the rule, and requires a special mechanism (T-site binding by the T-substrates peptides AC2 or NR2B). Autonomous activity toward regular substrates (including tyrosine hydroxylase and integral membrane protein GluR1) is significantly further stimulated by Ca2+/calmodulin, both in vitro and within cells); Mus musculus [Coultrap 2010]
- Ca2+ (has a regulatory function for CaMKI activity); Mus musculus, Rattus norvegicus [Schmitt 2005]

References:
[Boeckmann 2003] Boeckmann, B.; Bairoch, A.; Apweiler, R.; Blatter, M.C.; Estreicher, A.; Gasteiger, E.; Martin M.J.; Michoud, K.; O'Donovan, C.; Phan, I.; Pilbout, S.; Schneider, M. The SWISS-PROT protein knowledgebase and its supplement TrEMBL (2003), Nucleic Acids Res., 31, 365-370.
[Hunter 1995] Hunter, T. Protein kinases and phosphatases: the yin and yang of protein phosphorylation and signaling (1995), Cell, 80, 225-236.
[Kemp 1994] Kemp, B.E.; Parker, M.W.; Hu, S.; Tiganis, T.; House, C. Substrate and pseudosubstrate interactions with protein kinases: determinants of specificity (1994), Trends Biochem. Sci., 19, 440-444.
[Johnson 1996] Johnson, L.N.; Noble, M.E.M.; Owen, D.J. Active and inactive protein kinases: structural basis for regulation (1996), Cell, 85, 149-158.
[Kemp 1991] Kemp, B.E.; Pearson, R.B.; House, M. Pseudosubstrate-based peptide inhibitors (1991), Methods Enzymol., 201, 287-304.
[Tokumitsu 1995] Tokumitsu, H.; Enslen, H.; Soderling, T.R. Characterization of a Ca2+/calmodulin-dependent protein kinase cascade. Molecular cloning and expression of calcium/calmodulin-dependent protein kinase kinase (1995), J. Biol. Chem., 270, 19320-19324.
[Bennett 1987] Bennett, M.K.; Kennedy, M.B. Deduced primary structure of the beta subunit of brain type II Ca2+/calmodulin-dependent protein kinase determined by molecular cloning (1987), Proc. Natl. Acad. Sci. USA, 84, 1794-1798.
[Jones 1991] Jones, D.A.; Glod, J.; Wilson-Shaw, D.; Hahn, W.E.; Sikela, J.M. cDNA sequence and differential expression of the mouse Ca2+/calmodulin-dependent protein kinase IV gene (1991), FEBS Lett., 289, 105-109.
[Sikela 1989] Sikela, J.M.; Law, M.L.; Kao, F.T.; Hartz, J.A.; Wei, Q.; Hahn, W.E. Chromosomal localization of the human gene for brain Ca2+/calmodulin-dependent protein kinase type IV (1989), Genomics, 4, 21-27.
[Hanley 1987] Hanley, R.M.; Means, A.R.; Ono, T.; Kemp, B.E.; Burgin, K.E.; Waxham, N.; Kelly, P.T. Functional analysis of a complementary DNA for the 50-kilodalton subunit of calmodulin kinase II (1987), Science, 237, 293-297.
[Lin 1987] Lin, C.R.; Kapiloff, M.S.; Durgerian, S.; Tatemoto, K.; Russo, A.F.; Hanson, P.; Schulman, H.; Rosenfeld, M.G. Molecular cloning of a brain-specific calcium/calmodulin-dependent protein kinase (1987), Proc. Natl. Acad. Sci. USA, 84, 5962-5966.
[Thiel 1988] Thiel, G.; Czernik, A.J.; Gorelick, F.; Nairn, A.C.; Greengard, P. Ca2+/calmodulin-dependent protein kinase II: identification of threonine-286 as the autophosphorylation site in the alpha subunit associated with the generation of Ca2+-independent activity (1988), Proc. Natl. Acad. Sci. USA, 85, 6337-6341.
[Tobimatsu 1988] Tobimatsu, T.; Kameshita, I.; Fujisawa, H. Molecular cloning of the cDNA encoding the third polypeptide (gamma) of brain calmodulin-dependent protein kinase II (1988), J. Biol. Chem., 263, 16082-16086.
[Zhou 1994] Zhou, Z.L.; Ikebe, M. New isoforms of Ca2+/calmodulin-dependent protein kinase II in smooth muscle (1994), Biochem. J., 299, 489-495.
[Bayer 1996] Bayer, K.U.; Lohler, J.; Harbers, K. An alternative, nonkinase product of the brain-specifically expressed Ca2+/calmodulin-dependent kinase II alpha isoform gene in skeletal muscle (1996), Mol. Cell. Biol., 16, 29-36.
[Hanley 1989] Hanley, R.M.; Payne, M.E.; Cruzalegui, F.; Christenson, M.A.; Means, A.R. Sequence of the cDNA for the alpha subunit of calmodulin kinase II from mouse brain (1989), Nucleic Acids Res., 17, 3992.
[Means 1991] Means, A.R.; Cruzalegui, F.; LeMagueresse, B.; Needleman, D.S.; Slaughter, G.R.; Ono, T. A novel Ca2+/calmodulin-dependent protein kinase and a male germ cell-specific calmodulin-binding protein are derived from the same gene (1991), Mol. Cell. Biol., 11, 3960-3971.
[Ohmstede 1989] Ohmstede, C.A.; Jensen, K.F.; Sahyoun, N.E. Ca2+/calmodulin-dependent protein kinase enriched in cerebellar granule cells. Identification of a novel neuronal calmodulin-dependent protein kinase (1989), J. Biol. Chem., 264, 5866-5875.
[Ohmstede 1991] Ohmstede, C.A.; Bland, M.M.; Merrill, B.M.; Sahyoun, N. Relationship of genes encoding Ca2+/calmodulin-dependent protein kinase Gr and calspermin: a gene within a gene (1991), Proc. Natl. Acad. Sci. USA, 88, 5784-5788.
[Ono 1989] Ono, T.; Slaughter, G.R.; Cook, R.G.; Means, A.R. Molecular cloning sequence and distribution of rat calspermin, a high affinity calmodulin-binding protein (1989), J. Biol. Chem., 264, 2081-2087.
[Sun 1995] Sun, Z.; Means, R.L.; LeMagueresse, B.; Means, A.R. Organization and analysis of the complete rat calmodulin-dependent protein kinase IV gene (1995), J. Biol. Chem., 270, 29507-29514.
[Schworer 1993] Schworer, C.M.; Rothblum, L.I.; Thekkumkara, T.J.; Singer, H.A. Identification of novel isoforms of the delta subunit of Ca2+/calmodulin-dependent protein kinase II. Differential expression in rat brain and aorta (1993), J. Biol. Chem., 268, 14443-14449.
[Ohya 1991] Ohya, Y.; Kawasaki, H.; Suzuki, K.; Londesborough, J.; Anraku, Y. Two yeast genes encoding calmodulin-dependent protein kinases. Isolation, sequencing and bacterial expressions of CMK1 and CMK2 (1991), J. Biol. Chem., 266, 12784-12794.
[Karls 1992] Karls, U.; Muller, U.; Gilbert, D.J.; Copeland, N.G.; Jenkins, N.A.; Harbers, K. Structure, expression, and chromosome location of the gene for the beta subunit of brain-specific Ca2+/calmodulin-dependent protein kinase II identified by transgene integration in an embryonic lethal mouse mutant (1992), Mol. Cell. Biol., 12, 3644-3652.
[Cho 1991] Cho, K.O.; Wall, J.B.; Pugh, P.C.; Ito, M.; Mueller, S.A.; Kennedy, M.B. The alpha subunit of type II Ca2+/calmodulin-dependent protein kinase is highly conserved in Drosophila (1991), Neuron, 7, 439-450.
[Griffith 1993] Griffith, L.C.; Greenspan, R.J. The diversity of calcium/calmodulin-dependent protein kinase II isoforms in Drosophila is generated by alternative splicing of a single gene (1993), J. Neurochem., 61, 1534-1537.
[Ohsako 1993] Ohsako, S.; Nishida, Y.; Ryo, H.; Yamauchi, T. Molecular characterization and expression of the Drosophila Ca2+/calmodulin-dependent protein kinase II gene. Identification of four forms of the enzyme generated from a single gene by alternative splicing (1993), J. Biol. Chem., 268, 2052-2062.
[Kornstein 1992] Kornstein, L.B.; Gaiso, M.L.; Hammell, R.L.; Bartelt, D.C. Cloning and sequence determination of a cDNA encoding Aspergillus nidulans calmodulin-dependent multifunctional protein kinase (1992), Gene, 113, 75-82.
[Rochlitz 2000] Rochlitz, H.; Voigt, A.; Lankat-Buttgereit, B.; Goke, B.; Heimberg, H.; Nauck, M.A.; Schiemann, U.; Schatz, H.; Pfeiffer, A.F. Cloning and quantitative determination of the human Ca2+/calmodulin-dependent protein kinase II (CaMK II) isoforms in human beta cells (2000), Diabetologia, 43, 465-473.
[Tombes 1997] Tombes, R.M.; Krystal, G.W. Identification of novel human tumor cell-specific CaMK-II variants (1997), Biochim. Biophys. Acta, 1355, 281-292.
[Wang 2000] Wang, P.; Wu, Y.L.; Zhou, T.H.; Sun, Y.; Pei, G. Identification of alternative splicing variants of the beta subunit of human Ca(2+)/calmodulin-dependent protein kinase II with different activities (2000), FEBS Lett., 475, 107-110.
[Hoch 1999] Hoch, B.; Meyer, R.; Hetzer, R.; Krause, E.G.; Karczewski, P. Identification and expression of delta-isoforms of the multifunctional Ca2+/calmodulin-dependent protein kinase in failing and nonfailing human myocardium (1999), Circ. Res., 84, 713-721.
[Haribabu 1995] Haribabu, B.; Hook, S.S.; Selbert, M.A.; Goldstein, E.G.; Tomhave, E.D.; Edelman, A.M.; Snyderman, R.; Means, A.R. Human calcium-calmodulin dependent protein kinase I: cDNA cloning, domain structure and activation by phosphorylation at threonine-177 by calcium-calmodulin dependent protein kinase I kinase (1995), EMBO J., 14, 3679-3686.
[Bland 1994] Bland, M.M.; Monroe, R.S.; Ohmstede, C.A. The cDNA sequence and characterization of the Ca2+/calmodulin-dependent protein kinase-Gr from human brain and thymus (1994), Gene, 142, 191-197.
[Kitani 1994] Kitani, T.; Okuno, S.; Fujisawa, H. cDNA cloning and expression of human calmodulin-dependent protein kinase IV (1994), J. Biochem., 115, 637-640.
[Mosialos 1994] Mosialos, G.; Hanissian, S.H.; Jawahar, S.; Vara, L.; Kieff, E.; Chatila, T.A. A Ca2+/calmodulin-dependent protein kinase, CaM kinase-Gr, expressed after transformation of primary human B lymphocytes by Epstein-Barr virus (EBV) is induced by the EBV oncogene LMP1 (1994), J. Virol., 68, 1697-1705.
[Dimitratos 1997] Dimitratos, S.D.; Woods, D.F.; Bryant, P.J. Camguk, Lin-2, and CASK: novel membrane-associated guanylate kinase homologs that also contain CaM kinase domains (1997), Mech. Dev., 63, 127-130.
[Martin 1996] Martin, J.R.; Ollo, R. A new Drosophila Ca2+/calmodulin-dependent protein kinase (Caki) is localized in the central nervous system and implicated in walking speed (1996), EMBO J., 15, 1865-1876.
[Cho 1994] Cho, F.S.; Phillips, K.S.; Bogucki, B.; Weaver, T.E. Characterization of a rat cDNA clone encoding calcium/calmodulin-dependent protein kinase I (1994), Biochim. Biophys. Acta, 1224, 156-160.
[Goldberg 1996] Goldberg, J.; Nairn, A.C.; Kuriyan, J. Structural basis for the autoinhibition of calcium/calmodulin-dependent protein kinase I (1996), Cell, 84, 875-887.
[Picciotto 1993] Picciotto, M.R.; Czernik, A.J.; Nairn, A.C. Calcium/calmodulin-dependent protein kinase I. cDNA cloning and identification of autophosphorylation site (1993), J. Biol. Chem., 268, 26512-26521.
[Davletova 2001] Davletova, S.; Meszaros, T.; Miskolczi, P.; Oberschall, A.; Torok, K.; Magyar, Z.; Dudits, D.; Deak, M. Auxin and heat shock activation of a novel member of the calmodulin like domain protein kinase gene family in cultured alfalfa cells (2001), J. Exp. Bot., 52, 215-221.
[Rasmussen 2000] Rasmussen, C.D. Cloning of a calmodulin kinase I homologue from Schizosaccharomyces pombe (2000), J. Biol. Chem., 275, 685-690.
[Ikebe 1990] Ikebe, M.; Reardon, S.; Scott-Woo, G.C.; Zhou, Z.; Koda, Y. Purification and characterization of calmodulin-dependent multifunctional protein kinase from smooth muscle: isolation of caldesmon kinase (1990), Biochemistry, 29, 11242-11248.
[Nakamura 2005] Nakamura, A.; Hanyuda, Y.; Okagaki, T.; Takagi, T.; Kohama, K. A calmodulin-dependent protein kinase from lower eukaryote Physarum polycephalum (2005), Biochem. Biophys. Res. Commun., 328, 838-844.
[Yamauchi 2005] Yamauchi, T. Neuronal Ca2+/calmodulin-dependent protein kinase II - discovery, progress in a quarter of a century, and perspective: implication for learning and memory (2005), Biol. Pharm. Bull., 28, 1342-1354.
[Toscano 2005] Toscano, C.D.; O'Callaghan, J.P.; Guilarte, T.R. Calcium/calmodulin-dependent protein kinase II activity and expression are altered in the hippocampus of Pb2+-exposed rats (2005), Brain Res., 1044, 51-58.
[Rodriguez-Mora 2005a] Rodriguez-Mora, O.G.; LaHair, M.M.; McCubrey, J.A.; Franklin, R.A. Calcium/calmodulin-dependent kinase I and calcium/calmodulin-dependent kinase kinase participate in the control of cell cycle progression in MCF-7 human breast cancer cells (2005), Cancer Res., 65, 5408-5416.
[Zhang 2004] Zhang, T.; Brown, J.H. Role of Ca2+/calmodulin-dependent protein kinase II in cardiac hypertrophy and heart failure (2004), Cardiovasc. Res., 63, 476-486.
[Saneyoshi 2003] Saneyoshi, T.; Kume, S.; Mikoshiba, K. Calcium/calmodulin-dependent protein kinase I in Xenopus laevis (2003), Comp. Biochem. Physiol. B, 134B, 499-507.
[Pan 2005] Pan, F.; Means, A.R.; Liu, J.O. Calmodulin-dependent protein kinase IV regulates nuclear export of Cabin1 during T-cell activation (2005), EMBO J., 24, 2104-2113.
[Rodriguez-Mora 2005b] Rodriguez-Mora, O.; LaHair, M.M.; Howe, C.J.; McCubrey, J.A.; Franklin, R.A. Calcium/calmodulin-dependent protein kinases as potential targets in cancer therapy (2005), Expert Opin. Ther. Targets, 9, 791-808.
[Ishikawa 2003] Ishikawa, Y.; Tokumitsu, H.; Inuzuka, H.; Murata-Hori, M.; Hosoya, H.; Kobayashi, R. Identification and characterization of novel components of a Ca2+/calmodulin-dependent protein kinase cascade in HeLa cells (2003), FEBS Lett., 550, 57-63.
[Song 2004] Song, T.; Hatano, N.; Horii, M.; Tokumitsu, H.; Yamaguchi, F.; Tokuda, M.; Watanabe, Y. Calcium/calmodulin-dependent protein kinase I inhibits neuronal nitric-oxide synthase activity through serine 741 phosphorylation (2004), FEBS Lett., 570, 133-137.
[Takemoto-Kimura 2003] Takemoto-Kimura, S.; Terai, H.; Takamoto, M.; Ohmae, S.; Kikumura, S.; Segi, E.; Arakawa, Y.; Furuyashiki, T.; Narumiya, S.; Bito, H. Molecular cloning and characterization of CLICK-III/CaMKIg, a novel membrane-anchored neuronal Ca2+/calmodulin-dependent protein kinase (CaMK) (2003), J. Biol. Chem., 278, 18597-18605.
[Oh 2004] Oh, J.S.; Manzerra, P.; Kennedy, M.B. Regulation of the neuron-specific Ras GTPase-activating protein, synGAP, by Ca2+/calmodulin-dependent protein kinase II (2004), J. Biol. Chem., 279, 17980-17988.
[Christodoulou 2004] Christodoulou, J.; Malmendal, A.; Harper, J.F.; Chazin, W.J. Evidence for differing roles for each lobe of the calmodulin-like domain in a calcium-dependent protein kinase (2004), J. Biol. Chem., 279, 29092-29100.
[Anderson 2004] Anderson, K.A.; Noeldner, P.K.; Reece, K.; Wadzinski, B.E.; Means, A.R. Regulation and function of the calcium/calmodulin-dependent protein kinase IV/protein serine/threonine phosphatase 2A signaling complex (2004), J. Biol. Chem., 279, 31708-31716.
[Chow 2005] Chow, F.A.; Anderson, K.A.; Noeldner, P.K.; Means, A.R. The autonomous activity of calcium/calmodulin-dependent protein kinase IV is required for its role in transcription (2005), J. Biol. Chem., 280, 20530-20538.
[Robison 2005] Robison, A.J.; Bass, M.A.; Jiao, Y.; MacMillan, L.B.; Carmody, L.C.; Bartlett, R.K.; Colbran, R.J. Multivalent interactions of calcium/calmodulin-dependent protein kinase II with the postsynaptic density proteins NR2B, densin-180, and alpha-actinin-2 (2005), J. Biol. Chem., 280, 35329-35336.
[Tsui 2005] Tsui, J.; Inagaki, M.; Schulman, H. Calcium/calmodulin-dependent protein kinase II (CaMKII) localization acts in concert with substrate targeting to create spatial restriction for phosphorylation (2005), J. Biol. Chem., 280, 9210-9216.
[D'Souza 2003] D'Souza, J.S.; Johri, M.M. Purification and characterization of a Ca2+-dependent/calmodulin-stimulated protein kinase from moss chloronema cells (2003), J. Biosci., 28, 223-233.
[Nishimura 2003] Nishimura, H.; Sakagami, H.; Uezu, A.; Fukunaga, K.; Watanabe, M.; Kondo, H. Cloning, characterization and expression of two alternatively splicing isoforms of Ca2+/calmodulin-dependent protein kinase Ig in the rat brain (2003), J. Neurochem., 85, 1216-1227.
[Yamamoto 2005] Yamamoto, H.; Hiragami, Y.; Murayama, M.; Ishizuka, K.; Kawahara, M.; Takashima, A. Phosphorylation of tau at serine 416 by Ca2+/calmodulin-dependent protein kinase II in neuronal soma in brain (2005), J. Neurochem., 94, 1438-1447.
[Schmitt 2005] Schmitt, J.M.; Guire, E.S.; Saneyoshi, T.; Soderling, T.R. Calmodulin-dependent kinase kinase/calmodulin kinase I activity gates extracellular-regulated kinase-dependent long-term potentiation (2005), J. Neurosci., 25, 1281-1290.
[Hudmon 2005] Hudmon, A.; Lebel, E.; Roy, H.; Sik, A.; Schulman, H.; Waxham, M.N.; De Koninck, P. A mechanism for Ca2+/calmodulin-dependent protein kinase II clustering at synaptic and nonsynaptic sites based on self-association (2005), J. Neurosci., 25, 6971-6983.
[Li 2005] Li, H.; Aluko, R.E. Kinetics of the inhibition of calcium/calmodulin-dependent protein kinase II by pea protein-derived peptides (2005), J. Nutr. Biochem., 16, 656-662.
[Dhillon 2003] Dhillon, N.K.; Sharma, S.; Khuller, G.K. Biochemical characterization of Ca2+/calmodulin dependent protein kinase from Candida albicans (2003), Mol. Cell. Biochem., 252, 183-191.
[Zhen 2004] Zhen, X.; Goswami, S.; Abdali, S.A.; Gil, M.; Bakshi, K.; Friedman, E. Regulation of cyclin-dependent kinase 5 and calcium/calmodulin-dependent protein kinase II by phosphatidylinositol-linked dopamine receptor in rat brain (2004), Mol. Pharmacol., 66, 1500-1507.
[von Hertzen 2005] von Hertzen, L.S.; Giese, K.P. alpha-Isoform of Ca2+/calmodulin-dependent kinase II autophosphorylation is required for memory consolidation-specific transcription (2005), NeuroReport, 16, 1411-1414.
[Fang 2005] Fang, L.; Wu, J.; Zhang, X.; Lin, Q.; Willis, W.D. Calcium/calmodulin dependent protein kinase II regulates the phosphorylation of cyclic AMP-responsive element-binding protein of spinal cord in rats following noxious stimulation (2005), Neurosci. Lett., 374, 1-4.
[Xu 2004] Xu, G.Y.; Huang, L.Y. Ca2+/calmodulin-dependent protein kinase II potentiates ATP responses by promoting trafficking of P2X receptors (2004), Proc. Natl. Acad. Sci. USA, 101, 11868-11873.
[House 2007] House, S.J.; Ginnan, R.G.; Armstrong, S.E.; Singer, H.A. Calcium/calmodulin-dependent protein kinase II-delta isoform regulation of vascular smooth muscle cell proliferation (2007), Am. J. Physiol. Cell Physiol., 292, C2276-C2287.
[Perry 2007] Perry, C.; Le, H.; Grichtchenko, I.I. ANG II and calmodulin/CaMKII regulate surface expression and functional activity of NBCe1 via separate means (2007), Am. J. Physiol. Renal Physiol., 293, F68-F77.
[Robison 2007] Robison, A.J.; Winder, D.G.; Colbran, R.J.; Bartlett, R.K. Oxidation of calmodulin alters activation and regulation of CaMKII (2007), Biochem. Biophys. Res. Commun., 356, 97-101.
[Takeda 2007] Takeda, H.; Kitaoka, Y.; Hayashi, Y.; Kumai, T.; Munemasa, Y.; Fujino, H.; Kobayashi, S.; Ueno, S. Calcium/calmodulin-dependent protein kinase II regulates the phosphorylation of CREB in NMDA-induced retinal neurotoxicity (2007), Brain Res., 1184, 306-3015.
[Maier 2007] Maier, L.S.; Bers, D.M. Role of Ca2+/calmodulin-dependent protein kinase (CaMK) in excitation-contraction coupling in the heart (2007), Cardiovasc. Res., 73, 631-640.
[Mattiazzi 2007] Mattiazzi, A.; Vittone, L.; Mundina-Weilenmann, C. Ca2+/calmodulin-dependent protein kinase: a key component in the contractile recovery from acidosis (2007), Cardiovasc. Res., 73, 648-656.
[Tsui 2006] Tsui, J.; Malenka, R.C. Substrate localization creates specificity in calcium/calmodulin-dependent protein kinase II signaling at synapses (2006), J. Biol. Chem., 281, 13794-13804.
[Wagner 2006] Wagner, S.; Dybkova, N.; Rasenack, E.C.; Jacobshagen, C.; Fabritz, L.; Kirchhof, P.; Maier, S.K.; Zhang, T.; Hasenfuss, G.; Brown, J.H.; Bers, D.M.; Maier, L.S. Ca2+/calmodulin-dependent protein kinase II regulates cardiac Na+ channels (2006), J. Clin. Invest., 116, 3127-3138.
[Calderilla-Barbosa 2006] Calderilla-Barbosa, L.; Ortega, A.; Cisneros, B. Phosphorylation of dystrophin Dp71d by Ca2+/calmodulin-dependent protein kinase II modulates the Dp71d nuclear localization in PC12 cells (2006), J. Neurochem., 98, 713-722.
[Uboha 2007] Uboha, N.V.; Flajolet, M.; Nairn, A.C.; Picciotto, M.R. A calcium- and calmodulin-dependent kinase Ialpha/microtubule affinity regulating kinase 2 signaling cascade mediates calcium-dependent neurite outgrowth (2007), J. Neurosci., 27, 4413-4423.
[Ishiguro 2006] Ishiguro, K.; Green, T.; Rapley, J.; Wachtel, H.; Giallourakis, C.; Landry, A.; Cao, Z.; Lu, N.; Takafumi, A.; Goto, H.; Daly, M.J.; Xavier, R.J. Ca2+/calmodulin-dependent protein kinase II is a modulator of CARMA1-mediated NF-kappaB activation (2006), Mol. Cell. Biol., 26, 5497-5508.
[Takemoto-Kimura 2007] Takemoto-Kimura, S.; Ageta-Ishihara, N.; Nonaka, M.; Adachi-Morishima, A.; Mano, T.; Okamura, M.; Fujii, H.; Fuse, T.; Hoshino, M.; Suzuki, S.; Kojima, M.; Mishina, M.; Okuno, H.; Bito, H. Regulation of dendritogenesis via a lipid-raft-associated Ca2+/calmodulin-dependent protein kinase CLICK-III/CaMKIgamma (2007), Neuron, 54, 755-770.
[Said 2008] Said, M.; Becerra, R.; Palomeque, J.; Rinaldi, G.; Kaetzel, M.A.; Diaz-Sylvester, P.L.; Copello, J.A.; Dedman, J.R.; Mundina-Weilenmann, C.; Vittone, L.; Mattiazzi, A. Increased intracellular Ca2+ and SR Ca2+ load contribute to arrhythmias after acidosis in rat heart. Role of Ca2+/calmodulin-dependent protein kinase II (2008), Am. J. Physiol. Heart Circ. Physiol., 295, H1669-H1683.
[Chen 2008] Chen, G.D.; Peng, M.L.; Wang, P.Y.; Lee, S.D.; Chang, H.M.; Pan, S.F.; Chen, M.J.; Tung, K.C.; Lai, C.Y.; Lin, T.B. Calcium/calmodulin-dependent kinase II mediates NO-elicited PKG activation to participate in spinal reflex potentiation in anesthetized rats (2008), Am. J. Physiol. Regul. Integr. Comp. Physiol., 294, R487-R493.
[Gangopadhyay 2008] Gangopadhyay, S.S.; Gallant, C.; Sundberg, E.J.; Lane, W.S.; Morgan, K.G. Regulation of Ca2+/calmodulin kinase II by a small C-terminal domain phosphatase (2008), Biochem. J., 412, 507-516.
[Grueter 2008] Grueter, C.E.; Abiria, S.A.; Wu, Y.; Anderson, M.E.; Colbran, R.J. Differential regulated interactions of calcium/calmodulin-dependent protein kinase II with isoforms of voltage-gated calcium channel beta subunits (2008), Biochemistry, 47, 1760-1767.
[Ishida 2008] Ishida, A.; Sueyoshi, N.; Shigeri, Y.; Kameshita, I. Negative regulation of multifunctional Ca2+/calmodulin-dependent protein kinases: physiological and pharmacological significance of protein phosphatases (2008), Br. J. Pharmacol., 154, 729-740.
[Wang 2008a] Wang, P.; Wang, W.P.; Sun-Zhang, W.P.; Wang, H.X.; Yan-Lou, H.X.; Fan, Y.H. Impaired spatial learning related with decreased expression of calcium/calmodulin-dependent protein kinase IIalpha and cAMP-response element binding protein in the pentylenetetrazol-kindled rats (2008), Brain Res., 1238, 108-117.
[Si 2008] Si, J.; Collins, S.J. Activated Ca2+/calmodulin-dependent protein kinase IIgamma is a critical regulator of myeloid leukemia cell proliferation (2008), Cancer Res., 68, 3733-3742.
[Yousif 2008] Yousif, M.H.; Akhtar, S.; Walther, T.; Benter, I.F. Role of Ca2+/calmodulin-dependent protein kinase II in development of vascular dysfunction in diabetic rats with hypertension (2008), Cell Biochem. Funct., 26, 256-263.
[Grant 2008] Grant, P.A.; Best, S.L.; Sanmugalingam, N.; Alessio, R.; Jama, A.M.; Toeroek, K. A two-state model for Ca2+/CaM-dependent protein kinase II (alphaCaMKII) in response to persistent Ca2+ stimulation in hippocampal neurons (2008), Cell Calcium, 44, 465-478.
[Shimizu 2008] Shimizu, M.; Nakamura, H.; Hirabayashi, T.; Suganami, A.; Tamura, Y.; Murayama, T. Ser515 phosphorylation-independent regulation of cytosolic phospholipase A2alpha (cPLA2alpha) by calmodulin-dependent protein kinase: possible interaction with catalytic domain A of cPLA2alpha (2008), Cell. Signal., 20, 815-824.
[Bossuyt 2008] Bossuyt, J.; Helmstadter, K.; Wu, X.; Clements-Jewery, H.; Haworth, R.S.; Avkiran, M.; Martin, J.L.; Pogwizd, S.M.; Bers, D.M. Ca2+/calmodulin-dependent protein kinase IIdelta and protein kinase D overexpression reinforce the histone deacetylase 5 redistribution in heart failure (2008), Circ. Res., 102, 695-702.
[Taschner 2008] Taschner, M.J.; Rafigh, M.; Lampert, F.; Schnaiter, S.; Hartmann, C. Ca2+/calmodulin-dependent kinase II signaling causes skeletal overgrowth and premature chondrocyte maturation (2008), Dev. Biol., 317, 132-146.
[Matsumoto 2008a] Matsumoto, K.; Murao, K.; Imachi, H.; Nishiuchi, T.; Cao, W.; Yu, X.; Li, J.; Ahmed, R.A.; Iwama, H.; Kobayashi, R.; Tokumitsu, H.; Ishida, T. The role of calcium/calmodulin-dependent protein kinase cascade on MIP-1alpha gene expression of ATL cells (2008), Exp. Hematol., 36, 390-400.
[Gaines 2008] Gaines, P.; Lamoureux, J.; Marisetty, A.; Chi, J.; Berliner, N. A cascade of Ca(2+)/calmodulin-dependent protein kinases regulates the differentiation and functional activation of murine neutrophils (2008), Exp. Hematol., 36, 832-844.
[Masaoka 2008] Masaoka, T.; Nishi, M.; Ryo, A.; Endo, Y.; Sawasaki, T. The wheat germ cell-free based screening of protein substrates of calcium/calmodulin-dependent protein kinase II delta (2008), FEBS Lett., 582, 1795-1801.
[Wang 2008b] Wang, Y.; Tandan, S.; Cheng, J.; Yang, C.; Nguyen, L.; Sugianto, J.; Johnstone, J.L.; Sun, Y.; Hill, J.A. Ca2+/calmodulin-dependent protein kinase II-dependent remodeling of Ca2+ current in pressure overload heart failure (2008), J. Biol. Chem., 283, 25524-25532.
[Perez-Garcia 2008] Perez-Garcia, M.J.; Gou-Fabregas, M.; de Pablo, Y.; Llovera, M.; Comella, J.X.; Soler, R.M. Neuroprotection by neurotrophic factors and membrane depolarization is regulated by calmodulin kinase IV (2008), J. Biol. Chem., 283, 4133-4144.
[Suzuki 2008] Suzuki, T.; Du, F.; Tian, Q.B.; Zhang, J.; Endo, S. Ca2+/calmodulin-dependent protein kinase IIalpha clusters are associated with stable lipid rafts and their formation traps PSD-95 (2008), J. Neurochem., 104, 596-610.
[Wang 2008c] Wang, H.; Wu, L.J.; Zhang, F.; Zhuo, M. Roles of calcium-stimulated adenylyl cyclase and calmodulin-dependent protein kinase IV in the regulation of FMRP by group I metabotropic glutamate receptors (2008), J. Neurosci., 28, 4385-4397.
[Mizutani 2008] Mizutani, A.; Kuroda, Y.; Futatsugi, A.; Furuichi, T.; Mikoshiba, K. Phosphorylation of Homer3 by calcium/calmodulin-dependent kinase II regulates a coupling state of its target molecules in Purkinje cells (2008), J. Neurosci., 28, 5369-5382.
[Lo Iacono 2008] Lo Iacono, L.; Gross, C. Alpha-Ca2+/calmodulin-dependent protein kinase II contributes to the developmental programming of anxiety in serotonin receptor 1A knock-out mice (2008), J. Neurosci., 28, 6250-6257.
[Backs 2008] Backs, J.; Backs, T.; Bezprozvannaya, S.; McKinsey, T.A.; Olson, E.N. Histone deacetylase 5 acquires calcium/calmodulin-dependent kinase II responsiveness by oligomerization with histone deacetylase 4 (2008), Mol. Cell. Biol., 28, 3437-3445.
[Saneyoshi 2008] Saneyoshi, T.; Wayman, G.; Fortin, D.; Davare, M.; Hoshi, N.; Nozaki, N.; Natsume, T.; Soderling, T.R. Activity-dependent synaptogenesis: regulation by a CaM-kinase kinase/CaM-kinase I/betaPIX signaling complex (2008), Neuron, 57, 94-107.
[Sanchez-Blazquez 2008] Sanchez-Blazquez, P.; Rodriguez-Munoz, M.; Montero, C.; de la Torre-Madrid, E.; Garzon, J. Calcium/calmodulin-dependent protein kinase II supports morphine antinociceptive tolerance by phosphorylation of glycosylated phosducin-like protein (2008), Neuropharmacology, 54, 319-330.
[Vibert 2008] Vibert, Y.M.; Ashraf, Q.M.; Mishra, O.P.; Delivoria-Papadopoulos, M. Mechanism of Ca2+-influx and Ca2+/calmodulin-dependent protein kinase IV activity during in utero hypoxia in cerebral cortical neuronal nuclei of the guinea pig fetus at term (2008), Neurosci. Lett., 440, 227-231.
[Skibinska-Kijek 2008] Skibinska-Kijek, A.; Radwanska, A.; Kossut, M. Alpha calcium/calmodulin dependent protein kinase II in learning-dependent plasticity of mouse somatosensory cortex (2008), Neuroscience, 151, 750-757.
[Zhang 2008] Zhang, G.R.; Cheng, X.R.; Zhou, W.X.; Zhang, Y.X. Age-related expression of calcium/calmodulin-dependent protein kinase II A in the hippocampus and cerebral cortex of SAMP8 mice is modulated by anti-Alzheimers disease drugs (2008), Neuroscience, 159, 308-315.
[Jiang 2008] Jiang, X.; Lautermilch, N.J.; Watari, H.; Westenbroek, R.E.; Scheuer, T.; Catterall, W.A. Modulation of CaV2.1 channels by Ca2+/calmodulin-dependent protein kinase II bound to the C-terminal domain (2008), Proc. Natl. Acad. Sci. USA, 105, 341-346.
[Deguchi 2008] Deguchi, A.; Hata, M.; Uhara, T.; Yamauchi, T. Domain structure responsible for the different properties between alpha and beta Ca2+/calmodulin-dependent protein kinase II analyzed by their chimera enzymes (2008), Brain Res., 1238, 1-11.
[Monteiro 2008] Monteiro, P.; Gilot, D.; Langouet, S.; Fardel, O. Activation of the aryl hydrocarbon receptor by the calcium/calmodulin-dependent protein kinase kinase inhibitor 7-oxo-7H-benzimidazo[2,1-a]benz[de]isoquinoline-3-carboxylic acid (STO-609) (2008), Drug Metab. Dispos., 36, 2556-2563.
[Luo 2008] Luo, F.; Yang, C.; Chen, Y.; Shukla, P.; Tang, L.; Wang, L.X.; Wang, Z.J. Reversal of chronic inflammatory pain by acute inhibition of Ca2+/calmodulin-dependent protein kinase II (2008), J. Pharmacol. Exp. Ther., 325, 267-275.
[Chen 2009] Chen, Y.; Luo, F.; Yang, C.; Kirkmire, C.M.; Wang, Z.J. Acute inhibition of Ca2+/calmodulin-dependent protein kinase II reverses experimental neuropathic pain in mice (2009), J. Pharmacol. Exp. Ther., 330, 650-659.
[Matsumoto 2008b] Matsumoto, S.; Murozono, M.; Nagaoka, D.; Matsuoka, S.; Takeda, A.; Narita, H.; Watanabe, S.; Isshiki, A.; Watanabe, Y. Isoflurane inhibits protein kinase Cgamma and calcium/calmodulin dependent protein kinase ii-alpha translocation to synaptic membranes in ischemic mice brains (2008), Neurochem. Res., 33, 2302-2309.
[Coultrap 2010] Coultrap, S.J.; Buard, I.; Kulbe, J.R.; DellAcqua, M.L.; Bayer, K.U. CaMKII autonomy is substrate-dependent and further stimulated by Ca2+/calmodulin (2010), J. Biol. Chem., 285, 17930-17937.
[Kumar 2014] Kumar, R.; Tamuli, R. Calcium/calmodulin-dependent kinases are involved in growth, thermotolerance, oxidative stress survival, and fertility in Neurospora crassa (2014), Arch. Microbiol., 196, 295-305.
[Naz 2016a] Naz, H.; Shahbaaz, M.; Bisetty, K.; Islam, A.; Ahmad, F.; Hassan, M.I. Effect of pH on the structure, function, and stability of human calcium/calmodulin-dependent protein kinase IV: combined spectroscopic and MD simulation studies (2016), Biochem. Cell Biol., 94, 221-228.
[Coultrap 2014] Coultrap, S.J.; Bayer, K.U. Nitric oxide induces Ca2+-independent activity of the Ca2+/calmodulin-dependent protein kinase II (CaMKII) (2014), J. Biol. Chem., 289, 19458-19465.
[Yamashita 2018] Yamashita, M.; Sueyoshi, N.; Yamada, H.; Katayama, S.; Senga, Y.; Takenaka, Y.; Ishida, A.; Kameshita, I.; Shigeri, Y. Characterization of CoPK02, a Ca2+/calmodulin-dependent protein kinase in mushroom Coprinopsis cinerea (2018), Biosci. Biotechnol. Biochem., 82, 1335-1343 .
[Rong 2019] Rong, J.; Pool, B.; Zhu, M.; Munro, J.; Cornish, J.; McCarthy, G.M.; Dalbeth, N.; Poulsen, R. Basic calcium phosphate crystals induce osteoarthritis-associated changes in phenotype markers in primary human chondrocytes by a calcium/calmodulin kinase 2-dependent mechanism (2019), Calcif. Tissue Int., 104, 331-343 .
[Jameel 2017] Jameel, E.; Naz, H.; Khan, P.; Tarique, M.; Kumar, J.; Mumtazuddin, S.; Ahamad, S.; Islam, A.; Ahmad, F.; Hoda, N.; Hassan, M. Design, synthesis, and biological evaluation of pyrimidine derivatives as potential inhibitors of human calcium/calmodulin-dependent protein kinase IV (2017), Chem. Biol. Drug Des., 89, 741-754 .
[Wang 2018] Wang, W.; Zhang, H.; Wei, X.; Yang, L.; Yang, B.; Zhang, L.; Li, J.; Jiang, Y. Functional characterization of calcium-dependent protein kinase (CPK) 2 gene from oilseed rape (Brassica napus L.) in regulating reactive oxygen species signaling and cell death control (2018), Gene, 651, 49-56 .
[Wang 2019] Wang, W.X.; Lai, F.X.; Wan, P.J.; Fu, Q.; Zhu, T.H. Molecular characterization of Ca2+/calmodulin-dependent protein kinase II isoforms in three rice planthoppers - Nilaparvata lugens, Laodelphax striatellus, and Sogatella furcifera (2019), Int. J. Mol. Sci., 20, 3014 .
[Gocher 2017] Gocher, A.; Azabdaftari, G.; Euscher, L.; Dai, S.; Karacosta, L.; Franke, T.; Edelman, A. Akt activation by Ca2+/calmodulin-dependent protein kinase kinase 2 (CaMKK2) in ovarian cancer cells (2017), J. Biol. Chem., 292, 14188-14204 .